Curated chemical-gene interactions, Comparative Toxicogenomics Database
Organism: Oryctolagus cuniculus

Effects on cell and tissue processes:
- the compound affects electron transport chain, in Heart, Mitochondria (PMID 2574998)

Compound: AK 135 (MeSH C053314)
